3-oxo-5-alpha-steroid 4-dehydrogenase 1 + Heme (3-oxo-5-alpha-steroid 4-dehydrogenase 1, SRD5A1, UniProt P18405)

Organism: Homo sapiens
Cofactors: Heme
EC: 1.3.1.22

Function:
Converts testosterone into 5-alpha-dihydrotestosterone and progesterone or corticosterone into their corresponding 5-alpha-3-oxosteroids. It plays a central role in sexual differentiation and androgen physiology.